fructan biosynthesis

Source: MetaCyc pathway diagram

Identifier: PWY-822

Processes:
1. 2 1-kestotriose => sucrose + 1,1-kestotetraose
   catalysed by: Fft-1
2. 2 sucrose => D-glucopyranose + 1-kestotriose
   catalysed by: Sst-1 (inhibited by Ag+ [vacuole], copper sulfate [vacuole], Mn2+ [vacuole])
3. sucrose + 1-kestotriose => neokestose + sucrose
   catalysed by: 6G-FFT
4. 1-kestotriose + sucrose => D-glucopyranose + 1,6-kestotetraose
   catalysed by: sucrose:fructan 6-fructosyltransferase (sucrose:fructan 6-fructosyltransferase 23 kDa subunit, sucrose:fructan 6-fructosyltransferase 49 kDa subunit); SacB [extracellular region]
5. sucrose => D-glucopyranose + 6-kestotriose
   catalysed by: sucrose:fructan 6-fructosyltransferase (sucrose:fructan 6-fructosyltransferase 23 kDa subunit, sucrose:fructan 6-fructosyltransferase 49 kDa subunit); SacB [extracellular region]
